Protein: Apbb1 (amyloid beta precursor protein binding family B member 1)
Species: Mus musculus
Database: PhosphoSitePlus regulatory sites
Protein type: Adaptor/scaffold; Apoptosis; Transcription regulation
UniProt: Q9QXJ1

Modified sites with a known effect (2):
- S459 phosphorylation: VWGVGRDsGSNRDFA | domain PID | function: molecular association, regulation | process: cell growth, induced; signaling pathway regulation | protein binding: ARF6 (induced) | note: induces ARF6-Rac1 signaling | PMID 36250347
- Y547 phosphorylation: VQKFQVYyLGNVPVA | domain PID | process: transcription, induced | PMID 15031292
